# LAP (LRR and PDZ) protein
Organism: Homo sapiens
Source: UniProt family, family

Members (3):
ERBIN, LRRC7, SCRIB